Organism: Homo sapiens
Source: LM22 leukocyte signature matrix

Signature genes expressed highest in this cell type (24):
GNLY, CTSW, NKG7, GZMB, LTA, GZMA, KIR3DL2, PRF1, KIR2DL1, IL12RB2, PTGDR, TNFSF14, KIR2DS4, IL2RB, NCR3, FASLG, CCL4, CCND2, KIR2DL4, CDK6, TXK, PRR5L, APOBEC3G, PTGER2

Cell type: NK cells activated
